Ortholog: cell adhesion molecule 3
KEGG ortholog K06780
Symbol: CADM3, IGSF4B, NECL1, TSLL1

Pathways:
- Cell adhesion molecules (map04514)
- IgSF CAM signaling (map04517)

Diseases:
- Charcot-Marie-Tooth disease (H00264)

Functional classification:
- KEGG Orthology (KO) > Brite Hierarchies > Protein families: signaling and cellular processes > Cell adhesion molecules
- Cell adhesion molecules > Immunoglobulin superfamily > Nectin family

Genes in model organisms:
- Homo sapiens (human): CADM3
- Mus musculus (house mouse): Cadm3
- Rattus norvegicus (rat): Cadm3
- Danio rerio (zebrafish): cadm3

References:
- Fukuhara H et al. Isolation of the TSLL1 and TSLL2 genes, members of the tumor suppressor TSLC1 gene family encoding transmembrane proteins. Oncogene 20:5401-7 (2001) doi:10.1038/sj.onc.1204696
- Irie K et al. Roles and modes of action of nectins in cell-cell adhesion. Semin Cell Dev Biol 15:643-56 (2004) doi:10.1016/j.semcdb.2004.09.002
- Takai Y et al. Nectins and nectin-like molecules: roles in cell adhesion, migration, and polarization. Cancer Sci 94:655-67 (2003) doi:10.1111/j.1349-7006.2003.tb01499.x
